Organism: Escherichia coli O6:K15:H31 (strain 536 / UPEC)

Sub-pathway: protein N(6)-(lipoyl)lysine from lipoate
Step 1 of 2: Lipoate-protein ligase A, gene lplA (ECP_4770), UniProt Q0T8S7, EC 6.3.1.20
  L-lysyl-[lipoyl-carrier protein] + (R)-lipoate + ATP = N(6)-[(R)-lipoyl]-L-lysyl-[lipoyl-carrier protein] + AMP + diphosphate + H(+) [RHEA:49288]
  Location: Cytoplasm
  Function: Catalyzes both the ATP-dependent activation of exogenously supplied lipoate to lipoyl-AMP and the transfer of the activated lipoyl onto the lipoyl domains of lipoate-dependent enzymes.
  Evidence for the pathway: by sequence model
Step 2 of 2: Lipoate-protein ligase A, gene lplA (ECP_4770), UniProt Q0T8S7, EC 6.3.1.20
  L-lysyl-[lipoyl-carrier protein] + (R)-lipoate + ATP = N(6)-[(R)-lipoyl]-L-lysyl-[lipoyl-carrier protein] + AMP + diphosphate + H(+) [RHEA:49288]
  Location: Cytoplasm
  Function: Catalyzes both the ATP-dependent activation of exogenously supplied lipoate to lipoyl-AMP and the transfer of the activated lipoyl onto the lipoyl domains of lipoate-dependent enzymes.
  Evidence for the pathway: by sequence model

Pathway: protein lipoylation via exogenous pathway (protein modification) in Escherichia coli O6:K15:H31 (strain 536 / UPEC).
